helenalin
Mus musculus, Comparative Toxicogenomics Database, MeSH C001329

Interactions in context:
- helenalin inhibits the reaction [Lipopolysaccharides results in increased phosphorylation of CHUK protein] (PMID 21048310)
- helenalin inhibits the reaction [TNF protein results in increased expression of ICAM1 mRNA] (PMID 19608869)
- helenalin inhibits the reaction [TNF protein results in increased expression of ICAM1 protein] (PMID 19608869)
- helenalin inhibits the reaction [Lipopolysaccharides results in increased degradation of IRAK1 protein] (PMID 16678799)
- helenalin inhibits the reaction [Lipopolysaccharides results in increased phosphorylation of NFKBIA protein] (PMID 21048310)
- helenalin inhibits the reaction [Lipopolysaccharides results in increased expression of NOS2 protein] (PMID 21048310)
- helenalin inhibits the reaction [Lipopolysaccharides results in increased expression of PTGS2 protein] (PMID 21048310)
- helenalin inhibits the reaction [TNF protein results in increased phosphorylation of RELA protein] (PMID 19608869)
- helenalin inhibits the reaction [Lipopolysaccharides promotes the reaction [TLR4 protein binds to TLR4 protein]] (PMID 16678799)
- helenalin inhibits the reaction [TNF protein results in increased expression of VCAM1 mRNA] (PMID 19608869)
- helenalin inhibits the reaction [TNF protein results in increased expression of VCAM1 protein] (PMID 19608869)

Effects on cell and tissue processes:
- helenalin inhibits the reaction [Lipopolysaccharides results in increased NF-kappaB binding], in Macrophages (PMID 21048310)
- helenalin inhibits the reaction [Lipopolysaccharides results in increased positive regulation of nitric oxide biosynthetic process], in Macrophages (PMID 21048310)
